grey-brown conidiophore pigments biosynthetic gene cluster (FunBGCs FBGC00389)

Organism: Aspergillus nidulans FGSC A4
Core enzymes: none

Genes, in cluster order
- ivoB (ANIA_00231; XP_657835.1; 366 aa, -): tyrosinase IvoB

References: PMID 28108400, doi:10.1016/j.fgb.2017.01.006